2-acetamido-4-O-(2-amino-2-deoxy-beta-D-glucopyranosyl)-2-deoxy-D-glucose (cpd23914) in ModelSEED biochemistry

formula C14H27N2O10, charge 1, mass 382.0; SMILES CC(=O)N[C@H]1C(O)O[C@H](CO)[C@@H](O[C@@H]2O[C@H](CO)[C@@H](O)[C@H](O)[C@H]2[NH3+])[C@@H]1O; InChIKey TVLSMEPJGATPGK-UEVOBBHASA-O

Synonyms: 2-acetamido-4-O-(2-ammonio-2-deoxy-beta-D-glucopyranosyl)-2-deoxy-D-glucopyranose; 2-ammonio-2-deoxy-beta-D-glucopyranosyl-(1->4)-2-acetamido-2-deoxy-D-glucopyranose; beta-D-GlcN-(1->4)-GlcNAc(1+); beta-D-glucosaminyl-(1->4)-N-acetyl-D-glucosamine

MetaCyc CPD-13516; ChEBI 145478

Formed in:
- H2O [inside] + ATP [inside] + 2-acetamido-4-O-(2-amino-2-deoxy-beta-D-glucopyranosyl)-2-deoxy-D-glucose [outside] => ADP [inside] + Phosphate [inside] + H+ [inside] + 2-acetamido-4-O-(2-amino-2-deoxy-beta-D-glucopyranosyl)-2-deoxy-D-glucose [inside] (rxn18543, EC 3.6.3.18)
- H2O + Chitobiose <=> Acetate + 2-acetamido-4-O-(2-amino-2-deoxy-beta-D-glucopyranosyl)-2-deoxy-D-glucose (rxn22985, EC 3.5.1.-)
Consumed in:
- H2O + 2-acetamido-4-O-(2-amino-2-deoxy-beta-D-glucopyranosyl)-2-deoxy-D-glucose => N-Acetyl-D-glucosamine + GLUM (rxn22987, EC 3.2.1.-)